Target: RDH16
Organism: Homo sapiens
Identifier: O75452
Protein name: Retinol dehydrogenase 16

Regulation collected from pathway and interaction resources:
AR (Androgen receptor) regulates transcription of RDH16 [HTRIdb; PMID 20610535]

Intercellular roles and location: intracellular, transmembrane, transmembrane predicted